KRT18: pathway-derived functional interactions
Reactome functional interaction network. Organism: Homo sapiens.

KRT18 is acted on by [activation] CASP6.
KRT18 is acted on by [expression control] ETS1, ETS2, FOXA1, GATA3, SP1, SRF.
KRT18 is functionally linked, without direction, to [same complex, shared input] KRT1, KRT2, KRT3, KRT4, KRT5, KRT6A, KRT6B, KRT6C, KRT7, KRT71, KRT72, KRT73, KRT74, KRT75, KRT76, KRT77, KRT78, KRT79, KRT8, KRT80, KRT81, KRT82, KRT83, KRT84, KRT85, KRT86.